Organism: Acinetobacter baumannii (strain AB0057)

Member: 3-ketoacyl-CoA thiolase, gene fadA (AB57_0386), UniProt B7I3P0, EC 2.3.1.16
  an acyl-CoA + acetyl-CoA = a 3-oxoacyl-CoA + CoA [RHEA:21564]
  Location: Cytoplasm
  Function: Catalyzes the final step of fatty acid oxidation in which acetyl-CoA is released and the CoA ester of a fatty acid two carbons shorter is formed.
  Evidence for the pathway: by sequence model
Member: Fatty acid oxidation complex subunit alpha, gene fadB (AB57_0387), UniProt B7I3P1, EC 4.2.1.17, 5.1.2.3, 5.3.3.8, 1.1.1.35
  a (3S)-3-hydroxyacyl-CoA + NAD(+) = a 3-oxoacyl-CoA + NADH + H(+) [RHEA:22432]
  a (3S)-3-hydroxyacyl-CoA = a (2E)-enoyl-CoA + H2O [RHEA:16105]
  a 4-saturated-(3S)-3-hydroxyacyl-CoA = a (3E)-enoyl-CoA + H2O [RHEA:20724]
  (3S)-3-hydroxybutanoyl-CoA = (3R)-3-hydroxybutanoyl-CoA [RHEA:21760]
  a (3Z)-enoyl-CoA = a 4-saturated (2E)-enoyl-CoA [RHEA:45900]
  a (3E)-enoyl-CoA = a 4-saturated (2E)-enoyl-CoA [RHEA:45228]
  Function: Involved in the aerobic and anaerobic degradation of long-chain fatty acids via beta-oxidation cycle. Catalyzes the formation of 3-oxoacyl-CoA from enoyl-CoA via L-3-hydroxyacyl-CoA. It can also use D-3-hydroxyacyl-CoA and cis-3-enoyl-CoA as substrate.
  Evidence for the pathway: by sequence model

Pathway: fatty acid beta-oxidation (lipid metabolism) in Acinetobacter baumannii (strain AB0057).
